ripor2 (ZFIN:ZDB-GENE-060503-342)
Organism: Danio rerio
Type: Gene Ontology causal activity model

Annotated activities:
- ripor2 acts causally upstream of or within skeletal muscle fiber development [mutant phenotype: PMID 24687993]
- ripor2 acts causally upstream of or within sensory perception of sound [mutant phenotype: PMID 24958875]